Curated chemical-gene interactions, Comparative Toxicogenomics Database
Organism: Mus musculus

Effects on cell and tissue processes:
- [Radon affects short-chain fatty acid metabolic process] which results in decreased abundance of the compound, in Stomach (PMID 36738820)

Compound: Heptanoic Acids (MeSH D006538)
